A KEGG ortholog group

Functional classification:
  KEGG Orthology (KO) > Brite Hierarchies > Protein families: genetic information processing > Transcription factors
  Transcription factors > Prokaryotic type > Helix-turn-helix > Other families

Name of this ortholog: formate hydrogenlyase transcriptional activator
KEGG ortholog K15836
Symbol: fhlA

Genes in model organisms:
  Escherichia coli K-12 MG1655: fhlA

Cross-references:
  COG: COG3604

References:
  Maupin JA and Shanmugam KT. Genetic regulation of formate hydrogenlyase of Escherichia coli: role of the fhlA gene product as a transcriptional activator for a new regulatory gene, fhlB. J Bacteriol 172:4798-806 (1990) PMID:2118503
  Schlensog V and Bock A. Identification and sequence analysis of the gene encoding the transcriptional activator of the formate hydrogenlyase system of Escherichia coli. Mol Microbiol 4:1319-27 (1990) PMID:2280686
